Drug: Fostamatinib (USAN)
KEGG drug D09347

[Properties]
  Formula: C23H26FN6O9P
  Exact mass: 580.1483
  Mol weight: 580.46

[Efficacy]
  Antineoplastic, Immunomodulator, Tyrosin kinase inhibitor

[Targets]
  SYK

[Pathways of the targets]
  NF-kappa B signaling pathway (hsa04064)
  B cell receptor signaling pathway (hsa04662)

[Metabolism]
  Enzyme: CYP3A4

[Interactions]
  CYP inhibition: CYP3A
  Transporter inhibition: ABCB1, ABCG2

[Class]
  Antineoplastic
  DG01918  Tyrosine kinase inhibitor
  Metabolizing enzyme substrate
  DG01633  CYP3A/CYP3A4 substrate
  DG02913  CYP3A4 substrate
  Metabolizing enzyme inhibitor
  DG02852  CYP3A/CYP3A4 inhibitor
  Transporter inhibitor
  DG01622  ABCB1 inhibitor
  DG02862  ABCG2 inhibitor

[Classification]
  Anatomical Therapeutic Chemical (ATC) classification > B BLOOD AND BLOOD FORMING ORGANS > B02 ANTIHEMORRHAGICS > B02B VITAMIN K AND OTHER HEMOSTATICS > B02BX Other systemic hemostatics > B02BX09 Fostamatinib
  Drug groups > Antineoplastic > DG01918  Tyrosine kinase inhibitor > DG01419  Fostamatinib
  Drug groups > Metabolizing enzyme substrate > DG01633  CYP3A/CYP3A4 substrate > DG02913  CYP3A4 substrate > DG01419  Fostamatinib
  Drug groups > Metabolizing enzyme inhibitor > DG02852  CYP3A/CYP3A4 inhibitor > DG01419  Fostamatinib
  Drug groups > Transporter inhibitor > DG01622  ABCB1 inhibitor > DG01419  Fostamatinib
  Drug groups > Transporter inhibitor > DG02862  ABCG2 inhibitor > DG01419  Fostamatinib
  Target-based classification of drugs > Protein kinases > Non-receptor tyrosine kinases > SYK family > SYK
  Drug metabolizing enzymes and transporters [br08309.html] > Drug metabolizing enzymes
  Drug metabolizing enzymes and transporters [br08309.html] > Drug transporters

[Comment]
  Treatment of rheumatoid arthritis, immune thrombocytopenic purpura, and B-cell lymphoma
  ATC code: B02BX09
  Chemical structure group: DG01419
  Product (DG01419): D09348<JP/US>

[Cross-references]
  CAS: 901119-35-5
  PubChem: 96026027
  PDB-CCD: 2RC[PDBj]
  LigandBox: D09347
